Category: Pancreatic cancer cells
Organism: Homo sapiens
Source: Vesiclepedia, tissue

Members (3):
- ABCG2, PDCD6IP, TSG101